Cariprazine hydrochloride (JAN/USAN)
KEGG drug D09876
Also called: Vraylar (TN)

[Properties]
* Formula: C21H32Cl2N4O. HCl
* Exact mass: 462.1720
* Mol weight: 463.87

[Efficacy]
* Antipsychotic, Dopamine receptor partinal agonist, Serotonin receptor partial agonist/antagonist

[Diseases]
* Schizophrenia
* Bipolar I disorder

[Targets]
* DRD2
* HTR1A
* HTR2A

[Pathways of the targets]
* Neuroactive ligand-receptor interaction (hsa04080)
* Serotonergic synapse (hsa04726)
* Dopaminergic synapse (hsa04728)

[Metabolism]
* Enzyme: CYP3A4; CYP2D6

[Class]
* Neuropsychiatric agent
* DG01478  Dopamine antagonist
* DG01474  Dopamine D2-receptor antagonist
* Metabolizing enzyme substrate
* DG01644  CYP2D6 substrate
* DG01633  CYP3A/CYP3A4 substrate
* DG02913  CYP3A4 substrate

[Classification]
* Anatomical Therapeutic Chemical (ATC) classification > N NERVOUS SYSTEM > N05 PSYCHOLEPTICS > N05A ANTIPSYCHOTICS > N05AX Other antipsychotics > N05AX15 Cariprazine
* USP drug classification > Antipsychotics > 2nd Generation/Atypical > Cariprazine
* Drug groups > Neuropsychiatric agent > DG01478  Dopamine antagonist > DG01474  Dopamine D2-receptor antagonist > DG01305  Cariprazine
* Drug groups > Metabolizing enzyme substrate > DG01644  CYP2D6 substrate > DG01305  Cariprazine
* Drug groups > Metabolizing enzyme substrate > DG01633  CYP3A/CYP3A4 substrate > DG02913  CYP3A4 substrate > DG01305  Cariprazine
* Target-based classification of drugs > G Protein-coupled receptors > Rhodopsin family > Dopamine > DRD2
* Target-based classification of drugs > G Protein-coupled receptors > Rhodopsin family > Serotonin > HTR1A
* Target-based classification of drugs > G Protein-coupled receptors > Rhodopsin family > Serotonin > HTR2A
* New drug approvals in the USA [br08319.html] > New molecular entities and new therapeutic biological products
* New drug approvals in the USA, Europe and Japan [br08328.html] > Approval dates by FDA, EMA and PMDA
* Drug metabolizing enzymes and transporters [br08309.html] > Drug metabolizing enzymes

[Comment]
* ATC code: N05AX15
* Chemical structure group: DG01305
* Product (DG01305): D09876<US>

[Cross-references]
* CAS: 1083076-69-0
* PubChem: 135626630
* ChEBI: 90932
* LigandBox: D09876
